# fenclonine
Type: synthetic organic

Targets:
1. L-Phenylalanine hydroxylase [PAH] (inhibitor, inhibition, selective; human)
2. L-Tryptophan hydroxylase 1 [TPH1] (inhibitor, inhibition, selective; human)
3. L-Tryptophan hydroxylase 2 [TPH2] (inhibitor, inhibition, selective; human)